Pathway: malonyl-CoA biosynthesis
Organism: Streptococcus sanguinis (strain SK36)

Class: Lipid metabolism

Sub-pathway: malonyl-CoA from acetyl-CoA
Step 1 of 1: Acetyl-coenzyme A carboxylase carboxyl transferase subunit alpha, gene accA (SSA_1930), UniProt A3CQ50, EC 2.1.3.15
  N(6)-carboxybiotinyl-L-lysyl-[protein] + acetyl-CoA = N(6)-biotinyl-L-lysyl-[protein] + malonyl-CoA [RHEA:54728]
  Location: Cytoplasm
  Evidence for the pathway: by sequence model
Step 1 of 1: Acetyl-coenzyme A carboxylase carboxyl transferase subunit beta, gene accD (SSA_1931), UniProt A3CQ51, EC 2.1.3.15
  N(6)-carboxybiotinyl-L-lysyl-[protein] + acetyl-CoA = N(6)-biotinyl-L-lysyl-[protein] + malonyl-CoA [RHEA:54728]
  Cofactors: Zn(2+)
  Location: Cytoplasm
  Function: Component of the acetyl coenzyme A carboxylase (ACC) complex. Biotin carboxylase (BC) catalyzes the carboxylation of biotin on its carrier protein (BCCP) and then the CO(2) group is transferred by the transcarboxylase to acetyl-CoA to form malonyl-CoA.
  Evidence for the pathway: by sequence model
